Reaction: hydrogencarbonate [side 1] + S-glutathionyl-ethacrynic-acid [side 1] + prostaglandin B1 [side 2] = hydrogencarbonate [side 2] + S-glutathionyl-ethacrynic-acid [side 2] + prostaglandin B1 [side 1]
Mass and charge balanced. Transport between compartments.
Compounds:
- hydrogencarbonate (MNXM1094693; chebi:17544), CHO3, charge -1, SMILES [H]OC(=O)[O-]
- S-glutathionyl-ethacrynic-acid (MNXM162248; biggM:HC02201), C23H27Cl2N3O9S, charge 0, SMILES C=C(CC)C(=O)C1=C(Cl)C(Cl)=C(OCC(=O)SC[C@H](NC(=O)CC[C@H](N)C(=O)O)C(=O)NCC(=O)O)C=C1
- prostaglandin B1 (MNXM78287; chebi:133393), C20H31O4, charge -1, SMILES CCCCC[C@H](O)/C=C/C1=C(CCCCCCC(=O)[O-])C(=O)CC1

The same reaction in each source database:
- BiGG: Bicarbonate [extracellular] + S-glutathionyl-ethacrynic-acid [extracellular] + Prostaglandin-b1 [cytosol] = Bicarbonate [cytosol] + S-glutathionyl-ethacrynic-acid [cytosol] + Prostaglandin-b1 [extracellular]

Names: Resistance-Nodulation-Cell Division (RND)
EC numbers: 2.A.60.1.5
Source identifiers: BiGG r2265
MetaNetX MNXR106162
